Compound: L-Alanine
KEGG compound C00041
Also called: L-2-Aminopropionic acid; L-alpha-Alanine

[Properties]
- Formula: C3H7NO2
- Exact mass: 89.0477
- Mol weight: 89.09

[Reactions]
- L-Alanine + 2-Oxoglutarate <=> Pyruvate + L-Glutamate (R00258, EC 2.6.1.2)
- L-Alanine + Glyoxylate <=> Pyruvate + Glycine (R00369, EC 2.6.1.44, 2.6.1.-)
- L-Alanine + NAD+ + H2O <=> Pyruvate + Ammonia + NADH + H+ (R00396, EC 1.4.1.1)
- L-Aspartate <=> L-Alanine + CO2 (R00397, EC 4.1.1.12)
- Alanopine + NAD+ + H2O <=> L-Alanine + Pyruvate + NADH + H+ (R00398, EC 1.5.1.17)
- L-Alanine + Oxaloacetate <=> Pyruvate + L-Aspartate (R00400, EC 2.6.1.12)
- L-Alanine <=> D-Alanine (R00401, EC 5.1.1.1)
- L-Lysine + Pyruvate <=> L-2-Aminoadipate 6-semialdehyde + L-Alanine (R00453, EC 2.6.1.71)
- L-Glutamine + Pyruvate <=> 2-Oxoglutaramate + L-Alanine (R00576, EC 2.6.1.15)
- L-Serine + Pyruvate <=> Hydroxypyruvate + L-Alanine (R00585, EC 2.6.1.51)
- L-Phenylalanine + Pyruvate <=> Phenylpyruvate + L-Alanine (R00692, EC 2.6.1.58)
- 3-Sulfino-L-alanine <=> L-Alanine + Sulfur dioxide (R00863, EC 4.1.1.12)
- L-Alanine + 3-Oxopropanoate <=> Pyruvate + beta-Alanine (R00907, EC 2.6.1.18)
- L-Kynurenine + H2O <=> Anthranilate + L-Alanine (R00987, EC 3.7.1.3)
- L-Valine + Pyruvate <=> 3-Methyl-2-oxobutanoic acid + L-Alanine (R01215, EC 2.6.1.66)
- L-Alanine + 2-Oxo acid <=> Pyruvate + L-Amino acid (R01261, EC 2.6.1.12)
- Pyridoxamine + Pyruvate <=> Pyridoxal + L-Alanine (R01712, EC 2.6.1.30)
- (R)-3-Amino-2-methylpropanoate + Pyruvate <=> 2-Methyl-3-oxopropanoate + L-Alanine (R02050, EC 2.6.1.40)
- 5-Aminolevulinate + Pyruvate <=> 4,5-Dioxopentanoate + L-Alanine (R02271, EC 2.6.1.43)
- L-2,4-Diaminobutanoate + Pyruvate <=> L-Aspartate 4-semialdehyde + L-Alanine (R02293, EC 2.6.1.46)
- 3-Hydroxy-L-kynurenine + H2O <=> 3-Hydroxyanthranilate + L-Alanine (R02668, EC 3.7.1.3)
- Pyruvate + Aminomalonate <=> L-Alanine + Oxomalonate (R02970, EC 2.6.1.47)
- D-Methionine + Pyruvate <=> 4-Methylthio-2-oxobutanoic acid + L-Alanine (R03001, EC 2.6.1.41)
- ATP + L-Alanine + tRNA(Ala) <=> AMP + Diphosphate + L-Alanyl-tRNA (R03038, EC 6.1.1.7)
- ATP + UDP-N-acetylmuramate + L-Alanine <=> ADP + Orthophosphate + UDP-N-acetylmuramoyl-L-alanine (R03193, EC 6.3.2.8)
- Pimeloyl-CoA + L-Alanine <=> 8-Amino-7-oxononanoate + CoA + CO2 (R03210, EC 2.3.1.47)
- 1D-1-Guanidino-3-amino-1,3-dideoxy-scyllo-inositol + Pyruvate <=> 1D-1-Guanidino-1-deoxy-3-dehydro-scyllo-inositol + L-Alanine (R03502, EC 2.6.1.56)
- L-Selenocysteine + Reduced acceptor <=> Hydrogen selenide + L-Alanine + Acceptor (R03599, EC 4.4.1.16)
- 2,2-Dialkylglycine + Pyruvate <=> Dialkyl ketone + CO2 + L-Alanine (R03854, EC 4.1.1.64)
- L-Formylkynurenine + H2O <=> Formylanthranilate + L-Alanine (R03936, EC 3.7.1.3)
- N-Acetylmuramoyl-Ala + H2O <=> N-Acetylmuramate + L-Alanine (R04112, EC 3.5.1.28)
- 2-Aminoethylphosphonate + Pyruvate <=> Phosphonoacetaldehyde + L-Alanine (R04152, EC 2.6.1.37)
- L-Alanine + (S)-Methylmalonate semialdehyde <=> Pyruvate + L-3-Aminoisobutanoate (R04187, EC 2.6.1.18)
- Taurine + Pyruvate <=> Sulfoacetaldehyde + L-Alanine (R05652, EC 2.6.1.77)
- [Enzyme]-cysteine + L-Cysteine <=> [Enzyme]-S-sulfanylcysteine + L-Alanine (R07460, EC 2.8.1.7)
- L-Arginine + Pyruvate <=> 5-Guanidino-2-oxopentanoate + L-Alanine (R08197, EC 2.6.1.84)
- Putrescine + Pyruvate <=> 4-Aminobutyraldehyde + L-Alanine (R08714, EC 2.6.1.113, 2.6.1.-)
- N-Acetyldemethylphosphinothricin + 2 L-Alanine + 3 ATP + H2O <=> N-Acetyldemethylphosphinothricin tripeptide + 3 AMP + 3 Diphosphate (R08872)
- 3 Cadaverine + 4 Pyruvate <=> 17-Oxosparteine + 4 L-Alanine + 3 H2O (R09048)
- L-Tyrosine + Pyruvate <=> 3-(4-Hydroxyphenyl)pyruvate + L-Alanine (R09254, EC 2.6.1.58)
- Pimeloyl-[acyl-carrier protein] + L-Alanine <=> 8-Amino-7-oxononanoate + Acyl-carrier protein + CO2 (R10124, EC 2.3.1.47)
- 4-Aminobutanoate + Pyruvate <=> Succinate semialdehyde + L-Alanine (R10178, EC 2.6.1.96)
- L-Tryptophan + Pyruvate <=> Indolepyruvate + L-Alanine (R10180, EC 2.6.1.99)
- L-Alanine + 2-Oxobutanoate <=> Pyruvate + (S)-2-Aminobutanoate (R10992, EC 2.6.1.44)
- (5-Formylfuran-3-yl)methyl phosphate + L-Alanine <=> [5-(Aminomethyl)furan-3-yl]methyl phosphate + Pyruvate (R11038, EC 2.6.1.108)
- L-Anticapsin + L-Alanine + ATP <=> Bacilysin + Orthophosphate + ADP (R11064, EC 6.3.2.49)
- L-Cysteine + [Protein]-L-cysteine <=> L-Alanine + [Protein]-S-sulfanyl-L-cysteine (R11528, EC 2.8.1.7)
- Molybdoenzyme molybdenum cofactor + L-Cysteine + Reduced acceptor + H+ <=> Thio-molybdenum cofactor + L-Alanine + H2O + Acceptor (R11583, EC 2.8.1.9)
- (2E,5S,6E,8E,10E)-1-Aminododeca-2,6,8,10-tetraen-5-ol + Pyruvate <=> (2E,5S,6E,8E,10E)-5-Hydroxydodeca-2,6,8,10-tetraenal + L-Alanine (R12343, EC 2.6.1.115)
- Anthranilate + L-Tryptophan + L-Alanine + 3 ATP <=> Fumiquinazoline F + 3 AMP + 3 Diphosphate + H2O (R12417, EC 6.3.2.-)
- Fumiquinazoline F-indoline-2',3'-diol + L-Alanine + ATP <=> Fumiquinazoline A + AMP + Diphosphate + H2O (R12419, EC 6.3.2.-)
- 4-Hydroxy-3-methoxy-benzaldehyde + L-Alanine <=> Vanillylamine + Pyruvate (R12622, EC 2.6.1.119)
- ATP + L-Alanine <=> Diphosphate + (L-Alanyl)adenylate (R12725, EC 6.2.1.67)
- ATP + L-Alanine + Peptidyl-carrier protein <=> AMP + Diphosphate + L-Alanyl-[peptidyl-carrier protein] (R12727, EC 6.2.1.67)

[Pathways]
- Alanine, aspartate and glutamate metabolism (map00250)
- Cysteine and methionine metabolism (map00270)
- Taurine and hypotaurine metabolism (map00430)
- Selenocompound metabolism (map00450)
- D-Amino acid metabolism (map00470)
- Carbon fixation in photosynthetic organisms (map00710)
- Aminoacyl-tRNA biosynthesis (map00970)
- Biosynthesis of various other secondary metabolites (map00997)
- Biosynthesis of plant secondary metabolites (map01060)
- Metabolic pathways (map01100)
- Biosynthesis of secondary metabolites (map01110)
- Microbial metabolism in diverse environments (map01120)
- Carbon metabolism (map01200)
- 2-Oxocarboxylic acid metabolism (map01210)
- Biosynthesis of amino acids (map01230)
- Vancomycin resistance (map01502)
- ABC transporters (map02010)
- Sulfur relay system (map04122)
- Protein digestion and absorption (map04974)
- Mineral absorption (map04978)
- Central carbon metabolism in cancer (map05230)

[Modules]
- C4-dicarboxylic acid cycle, NAD - malic enzyme type (M00171)
- Fumiquinazoline biosynthesis, tryptophan + alanine + anthranilate => fumiquinazoline (M00901)

[Classification]
- Compounds with biological roles > Peptides > Amino acids > Common amino acids

[Comment]
- Same as: D00012

[Cross-references]
- CAS: 56-41-7
- PubChem: 3343
- ChEBI: 16977
- KNApSAcK: C00001332
- PDB-CCD: ALA[PDBj]
- J-GLOBAL: J9.168E
